sodium chromate(VI)
Cricetulus griseus, Comparative Toxicogenomics Database, MeSH C028982

Sodium chromate(VI) results in decreased activity of protein:
- GSR (PMID 1847372)

Interactions in context:
- 1,10-phenanthroline inhibits the reaction [sodium chromate(VI) results in decreased activity of GSR protein] (PMID 8396886)
- Riboflavin promotes the reaction [sodium chromate(VI) results in decreased activity of GSR protein] (PMID 1935852)
- Vitamin E inhibits the reaction [sodium chromate(VI) results in decreased activity of GSR protein] (PMID 1935852, 2649268)
